AN ADENYLYL CYCLASE SIGNALING PATHWAY PREDICTS DIRECT DOPAMINERGIC INPUT TO VESTIBULAR HAIR CELLS
AN ADENYLYL CYCLASE SIGNALING PATHWAY PREDICTS DIRECT DOPAMINERGIC INPUT TO VESTIBULAR HAIR CELLS. M. J. DRESCHER, et al. Neuroscience. ;171(4):1054-1074. PMC3025754, F11

Localizations of dopamine D1 and D2 receptors and AC5/6 and tyrosine hydroxylase-positive efferent nerve fibers are indicated for type I and type II vestibular hair cells of the saccule/utricle in rat/mouse. Labels reflect localizations for which there is direct evidence from the present study. Putative neurotransmitters in nerve fibers are indicated in italics. E, efferent; A, afferent.

Candidate Homo sapiens genes, from OCR of the figure and alias matching: TH, FGFR3, ADCY6, ADCY5
